DUMP biosynthesis in Coxiella burnetii (strain CbuG_Q212) (Coxiella burnetii (strain Q212))

Class: Pyrimidine metabolism

Sub-pathway: dUMP from dCTP (dUTP route)
Step 1 of 2: dCTP deaminase, gene dcd (CbuG_0334), UniProt B6J3W2, EC 3.5.4.13
  dCTP + H2O + H(+) = dUTP + NH4(+) [RHEA:22680]
  Function: Catalyzes the deamination of dCTP to dUTP.
  Evidence for the pathway: by sequence model
